Regulator: TOX3 (TOX high mobility group box family member 3)
Species: Homo sapiens
Database: CollecTRI2
Regulator class: DNA-binding transcription factor
Content: signed links from curated resources and from text mining of abstracts (ExTRI2); counts in brackets are statements of an increase or a decrease

Activated targets (5):
- BCL2 (BCL2 apoptosis regulator): ExTRI2; PMID 21172805
- C3 (complement C3): ExTRI2, NTNU Curated (2 up, 0 down); PMID 21172805
- ABCG2 (ATP binding cassette subfamily G member 2 (JR blood group)): ExTRI2; PMID 37708089
- FOS (Fos proto-oncogene, AP-1 transcription factor subunit): ExTRI2, NTNU Curated (2 up, 0 down); PMID 19196971
- NES (nestin): ExTRI2 (2 up, 0 down); PMID 27080130

Repressed targets (5):
- RHOB (ras homolog family member B): ExTRI2 (0 up, 3 down); PMID 35347804
- SNAI1 (snail family transcriptional repressor 1): ExTRI2; PMID 30772441
- BRCA1 (BRCA1 DNA repair associated): ExTRI2, NTNU Curated (0 up, 3 down); PMID 23447579
- SNAI2 (snail family transcriptional repressor 2): ExTRI2; PMID 30772441
- FOXO1 (forkhead box O1): ExTRI2 (2 up, 1 down); PMID 38145825

Targets with no sign in the literature, given a positive sign by the database's default rules (2):
- CXCR4 (C-X-C motif chemokine receptor 4): ExTRI2; PMID 25632947
- TFF1 (trefoil factor 1): ExTRI2; PMID 25632947
